SynGO synapse annotation of Ptprs
GO-CAM causal activity model. Organism: Rattus norvegicus.
Rationale: Fig.4: "TrkC and PTPσ Ectodomains Induce Excitatory Presynaptic and Postsynaptic Differentiation, Respectively" Fig.5: "Aggregation of TrkC or PTPσ on the Neuron Surface Mediates Postsynaptic and Presynaptic Differentiation, Respectively" Fig.6: "Blockade of TrkC-PTPσ Interaction with a Neutralizing Antibody Inhibits Synaptogenic Activity of TrkC and PTPσ and Reduces Excitatory Synapse Density" The model is that presynaptic PTPσ clusters postsynaptic TrkC which in turn instructs postsynapse assembly.. Experimental description: Experimental Procedures Cell Cultures, Transfection, and Immunocytochemistry Cultures of hippocampal neurons, neuron-fibroblast cocultures, and immunocytochemistry were performed essentially as described (Linhoff et al., 2009). M.W. Linhoff, J. Lauren, R.M. Cassidy, F.A. Dobie, H. Takahashi, H.B. Nygaard, M.S. Airaksinen, S.M. Strittmatter, A.M. Craig An unbiased expression screen for synaptogenic proteins identifies the LRRTM protein family as synaptic organizers. Neuron, 61 (2009) Experimental Procedures Cell Culture Cultures of hippocampal neurons were prepared from E18 rat embryos. - Overexpressed proteins were of rat species: "The cDNAs for full-length rat TrkCTK- (BC078844), TrkCTK+ (NM_019248), TrkCKI25 (AAB26724.1), TrkA (NM_021589), TrkBTK- (NM_001163168), TrkBTK+ (NM_012731), p75NTR (NM_012610) were cloned by RT-PCR from a P11 rat brain cDNA library (Linhoff et al., 2009)..."

Annotated activities:
1. activity of Ptprs [cell-based assay, confocal microscopy, over expression analysis, pharmacological assay: PMID 21262467]
   part of: regulation of postsynaptic density assembly (occurs in glutamatergic synapse (part of hippocampal formation)) [PMID 21262467]

Gene products: Ptprs